MNXR117855: oleoyl-[acyl-carrier-protein] hydrolase

Reaction: H(+) + (7Z,10Z,13Z,16Z,19Z)-docosapentaenoate + a soluble [acyl-carrier protein] = a docosapentaenoyl [acp] + H2O
Mass and charge balanced.
Compounds:
- H(+) (MNXM1; mnx:PROTON), H, charge 1, SMILES [H+]
- (7Z,10Z,13Z,16Z,19Z)-docosapentaenoate (MNXM726718; chebi:77224), C22H33O2, charge -1, SMILES CC/C=C\C/C=C\C/C=C\C/C=C\C/C=C\CCCCCC(=O)[O-]
- a soluble [acyl-carrier protein] (MNXM740695; metacycM:ACP), C14H25N3O8PS*2, charge -1, SMILES [*]N[C@@H](COP(=O)([O-])OCC(C)(C)[C@@H](O)C(=O)NCCC(=O)NCCS)C([*])=O
- a docosapentaenoyl [acp] (MNXM97434; metacycM:DOCOSAPENTAENOYL-ACP), C36H57N3O9PS*2, charge -1, SMILES [*]N[C@@H](COP(=O)([O-])OCC(C)(C)[C@@H](O)C(=O)NCCC(=O)NCCSC(=O)CCCCC/C=C\C/C=C\C/C=C\C/C=C\C/C=C\CC)C([*])=O
- H2O (WATER; mnx:WATER), H2O, charge 0, SMILES [H]O[H]
EC numbers: 3.1.2.14 (oleoyl-[acyl-carrier-protein] hydrolase)

The same reaction in each source database:
- MetaCyc RXN-13011: a docosapentaenoyl [acp] + H2O => (7Z,10Z,13Z,16Z,19Z)-docosa-7,10,13,16,19-pentenoate + a soluble [acyl-carrier protein] + H+
